PRO-tRNAs (cpd27808) in ModelSEED biochemistry

formula C28H35N11O21P3R, charge -2; SMILES *OP(=O)(O)OC[C@H]1O[C@@H](n2ccc(N)nc2=O)[C@H](O)[C@@H]1OP(=O)([O-])OC[C@H]1O[C@@H](n2ccc(N)nc2=O)[C@H](O)[C@@H]1OP(=O)([O-])OC[C@H]1O[C@@H](n2cnc3c(N)ncnc32)[C@H](O)[C@@H]1O

Synonyms: a tRNAPro

MetaCyc PRO-tRNAs

Formed in:
- H2O + an L-cysteinyl-[tRNAPro] <=> L-Cysteine + PRO-tRNAs (rxn57935)
- H2O + an L-alanyl-[tRNAPro] <=> L-Alanine + PRO-tRNAs (rxn60623)
Consumed in:
- ATP + L-Proline + PRO-tRNAs <=> PPi + AMP + 2 H+ + Charged-PRO-tRNAs (rxn20616, EC 6.1.1.15)
- ATP + L-Proline + PRO-tRNAs <=> PPi + AMP (rxn41196, EC 6.1.1.15)